Organism: Acidovorax ebreus (strain TPSY) (Diaphorobacter sp. (strain TPSY))

Sub-pathway: biotin from 7,8-diaminononanoate
Step 2 of 2: Biotin synthase, gene bioB (Dtpsy_1855), UniProt B9MJH4, EC 2.8.1.6
  (4R,5S)-dethiobiotin + (sulfur carrier)-SH + 2 reduced [2Fe-2S]-[ferredoxin] + 2 S-adenosyl-L-methionine = (sulfur carrier)-H + biotin + 2 5'-deoxyadenosine + 2 L-methionine + 2 oxidized [2Fe-2S]-[ferredoxin] [RHEA:22060]
  Cofactors: [4Fe-4S] cluster, [2Fe-2S] cluster
  Evidence for the pathway: by sequence model

Pathway: biotin biosynthesis (cofactor biosynthesis) in Acidovorax ebreus (strain TPSY) (Diaphorobacter sp. (strain TPSY)).
